L-histidine biosynthesis in Stutzerimonas stutzeri (Pseudomonas stutzeri)

Class: Amino-acid biosynthesis

Sub-pathway: L-histidine from 5-phospho-alpha-D-ribose 1-diphosphate
Step 1 of 9: ATP phosphoribosyltransferase regulatory subunit, gene hisZ, UniProt O30548
  Location: Cytoplasm
  Function: Required for the first step of histidine biosynthesis. May allow the feedback regulation of ATP phosphoribosyltransferase activity by histidine.
  Evidence for the pathway: by sequence model
Step 7 of 9: Histidinol-phosphate aminotransferase, gene hisC, UniProt Q9RI00, EC 2.6.1.9
  L-histidinol phosphate + 2-oxoglutarate = 3-(imidazol-4-yl)-2-oxopropyl phosphate + L-glutamate [RHEA:23744]
  Cofactors: pyridoxal 5'-phosphate
  Evidence for the pathway: by sequence model
